Gpat3 (MGI:MGI:3603816)
GO-CAM causal activity model. Organism: Mus musculus.

Annotated activities:
- Gpat3 has protein binding; occurs in adipocyte [physical interaction: PMID 28930673]